Sultopride hydrochloride (JAN)
KEGG drug D02208
Also called: Sultopride monohydrochloride; Barnetil (TN)

[Properties]
  Formula: C17H26N2O4S. HCl
  Exact mass: 390.1380
  Mol weight: 390.93

[Efficacy]
  Antipsychotic, Neuroleptic, Dopamine D2 receptor antagonist

[Targets]
  DRD2

[Pathways of the targets]
  Neuroactive ligand-receptor interaction (hsa04080)
  Dopaminergic synapse (hsa04728)

[Class]
  Neuropsychiatric agent
  DG01478  Dopamine antagonist
  DG01474  Dopamine D2-receptor antagonist
  DG03200  Antipsychotic agent
  DG01941  Benzamide antipsychotic

[Classification]
  Anatomical Therapeutic Chemical (ATC) classification > N NERVOUS SYSTEM > N05 PSYCHOLEPTICS > N05A ANTIPSYCHOTICS > N05AL Benzamides > N05AL02 Sultopride
  Therapeutic category of drugs in Japan > 1  Agents affecting nervous system and sensory organs > 11  Agents affecting central nervous system > 117  Psychotropics > 1179  Others
  Drug groups > Neuropsychiatric agent > DG01478  Dopamine antagonist > DG01474  Dopamine D2-receptor antagonist > DG00900  Sultopride
  Drug groups > Neuropsychiatric agent > DG03200  Antipsychotic agent > DG01941  Benzamide antipsychotic > DG00900  Sultopride
  Target-based classification of drugs > G Protein-coupled receptors > Rhodopsin family > Dopamine > DRD2

[Comment]
  Benzamide derivative
  Therapeutic category: 1179
  ATC code: N05AL02
  Chemical structure group: DG00900
  Product (DG00900): D02208<JP>

[Cross-references]
  CAS: 23694-17-9
  PubChem: 7849268
  LigandBox: D02208
  J-GLOBAL: J352.952E
